# Calcitonin receptor-stimulating peptide 1
KEGG compound C16129
Also called: CRSP-1

[Properties]
Sequence: Ser Cys Asn Thr Ala Thr Cys Met Thr His Arg Leu Val Gly Leu Leu Ser Arg Ser Gly Ser Met Val Arg Ser Asn Leu Leu Pro Thr Lys Met Gly Phe Lys Val Phe Gly-NH2
Type: Peptide
Organism: Porcine

[Classification]
Bioactive peptides > Calcium-regulating peptides > Others

[Cross-references]
PubChem: 47205439
ChEBI: 80341
NIKKAJI: J2.798.269G
